Left side:
- 16-hydroxyhexadecanoate: CHEBI:55329; formula C16H31O3, charge -1; SMILES O=C([O-])CCCCCCCCCCCCCCCO
- UDP-alpha-D-glucose [UDP-α-D-glucose(2−)]: CHEBI:58885; formula C15H22N2O17P2, charge -2; SMILES O=c1ccn([C@@H]2O[C@H](COP(=O)([O-])OP(=O)([O-])O[C@H]3O[C@H](CO)[C@@H](O)[C@H](O)[C@H]3O)[C@@H](O)[C@H]2O)c(=O)[nH]1
Right side:
- 16-hydroxyhexadecanoate 16-O-beta-D-glucoside [16-(β-D-glucopyranosyloxy)hexadecanoate]: CHEBI:144062; formula C22H41O8, charge -1; SMILES O=C([O-])CCCCCCCCCCCCCCCO[C@@H]1O[C@H](CO)[C@@H](O)[C@H](O)[C@H]1O
- UDP [UDP(3−)]: CHEBI:58223; formula C9H11N2O12P2, charge -3; SMILES O=c1ccn([C@@H]2O[C@H](COP(=O)([O-])OP(=O)([O-])[O-])[C@@H](O)[C@H]2O)c(=O)[nH]1
- H(+) [hydron]: CHEBI:15378; formula H, charge 1; SMILES [H+]
Reaction SMILES (left to right): O=C([O-])CCCCCCCCCCCCCCCO.O=C1C=CN([C@@H]2O[C@H](COP(=O)([O-])OP(=O)([O-])O[C@H]3O[C@H](CO)[C@@H](O)[C@H](O)[C@H]3O)[C@@H](O)[C@H]2O)C(=O)N1>>O=C([O-])CCCCCCCCCCCCCCCO[C@@H]1O[C@H](CO)[C@@H](O)[C@H](O)[C@H]1O.O=C1C=CN([C@@H]2O[C@H](COP(=O)([O-])OP(=O)([O-])[O-])[C@@H](O)[C@H]2O)C(=O)N1.[H+]
Status: approved, chemically balanced.

Literature: PMID:26298016

These participants make up RHEA:60968: 16-hydroxyhexadecanoate + UDP-alpha-D-glucose = 16-hydroxyhexadecanoate 16-O-beta-D-glucoside + UDP + H(+)
